# Befloxatone (INN)
KEGG drug D02563

[Properties]
- Formula: C15H18F3NO5
- Exact mass: 349.1137
- Mol weight: 349.30

[Efficacy]
- Antidepressant, Monoamine oxidase A (MAO-A) inhibitor

[Targets]
- MAOA

[Pathways of the targets]
- Glycine, serine and threonine metabolism (hsa00260)
- Arginine and proline metabolism (hsa00330)
- Histidine metabolism (hsa00340)
- Tyrosine metabolism (hsa00350)
- Phenylalanine metabolism (hsa00360)
- Tryptophan metabolism (hsa00380)
- Drug metabolism - cytochrome P450 (hsa00982)
- Serotonergic synapse (hsa04726)
- Dopaminergic synapse (hsa04728)

[Class]
- Neuropsychiatric agent
- DG01568  MAO inhibitor
- DG01558  Monoamine oxidase A inhibitor

[Classification]
- Drug groups > Neuropsychiatric agent > DG01568  MAO inhibitor > DG01558  Monoamine oxidase A inhibitor
- Target-based classification of drugs > Enzymes > Oxidoreductases (EC1) > Amine oxidases > MAOA

[Cross-references]
- CAS: 134564-82-2
- PubChem: 17396734
- ChEBI: 229910
- LigandBox: D02563
- J-GLOBAL: J561.796K
